Caption: Interaction between tumor metabolism and the mTOR signaling pathway. The mTOR pathway is closely related to tumor metabolism. Pathway 1: In bladder cancer, down-regulation of PKM2 expression reduces SREBP-1 expression through inactivated AKT/TSC/Rehb/mTORC1 pathway. The down-regulation of SREBP-1c inhibits FA generation by inhibiting FASN transcription, leading to the inhibition of tumor growth.). Pathway 2: Up-regulation of TEF in tumors activates the Ras/Erk/TSC/Rehb/mTORC1 pathway. Activation of this pathway will promote the uptake of nutrients by tumor cells to meet the needs of the rapid growth of tumors. Pathway 3: HCC can increase sphingomyelin and cardiolipin production by activating mTORC2. Large amounts of sphingomyelin and cardiolipin are used to assemble cell membranes, which also meet the needs of rapid tumor proliferation. Pathway 4: The accumulation of BCAA can promote the occurrence and development of tumors by activating mTORC1. Pathway 5: A2aR, which is highly expressed in gastric cancer, binds adenosine to activate the PI3K/AKT/mTORC1 pathway. Pathway 6: In breast cancer, FFAs promotes tumor proliferation and metastasis by activating the PI3K/AKT/mTORC1 pathway. Pathway 7: The PI3K/AKT/mTORC1/SREBP pathway promotes breast cancer proliferation by inducing new lipid synthesis
Paper: mTOR signaling pathway and mTOR inhibitors in cancer: progress and challenges. Zhilin Zou, et al. Cell Biosci. 2020;10:31. PMC7063815, F2
Pathway figure: Interaction between tumor metabolism and the mTOR signaling pathway
